Npr3
Organism: Mus musculus
Protein name: Atrial natriuretic peptide receptor 3

Ligands in cell-cell communication lists:
1. Nppa (Natriuretic peptides A): listed by Baccin 2020, Cain 2020, CellTalkDB, ConnectomeDB2025, Ding 2016, LIANA mouse consensus, NicheNet v1, OmniPath ligrecextra, Skelly 2018, Yuzwa 2016; inferred from the human pair; stimulation; secreted ligand; curators' verdict: not expressed; PMID 25202235, 11533490, 2169733, 1309330, 16870210, 1660465, 1672777, 16713569, 12488235
2. Nppc (C-type natriuretic peptide): listed by Baccin 2020, Cain 2020, CellTalkDB, ConnectomeDB2025, Ding 2016, LIANA mouse consensus, NicheNet v1, OmniPath ligrecextra, Skelly 2018, Yuzwa 2016; inferred from the human pair; predicted; stimulation; secreted ligand; curators' verdict: not expressed; PMID 25202235, 11533490, 1309330, 1672777, 1660465
3. Ostn (Osteocrin): listed by Baccin 2020, Cain 2020, CellChatDB v2, CellTalkDB, ConnectomeDB2025, Ding 2016, LIANA mouse consensus, NicheNet v1, OmniPath ligrecextra, Skelly 2018; OSTN signalling; secreted signaling; inferred from the human pair; inhibition; secreted ligand; curators' verdict: not expressed; PMID 29326144, 17951249
4. Nppb (Natriuretic peptides B): listed by Baccin 2020, Cain 2020, CellTalkDB, ConnectomeDB2025, Ding 2016, NicheNet v1, OmniPath ligrecextra, Skelly 2018, Yuzwa 2016; inferred from the human pair; stimulation; secreted ligand; curators' verdict: not expressed; PMID 25202235, 11533490, 1309330, 7901875, 1672777, 1660465, 16870210
5. Vip (VIP peptides): listed by Cain 2020, CellTalkDB, ConnectomeDB2025, LIANA mouse consensus, Skelly 2018; inferred from the human pair; PMID 16723209
6. A0A0R4J003: listed by OmniPath ligrecextra; PMID 16723209
7. Psen1 (Presenilin-1): listed by NicheNet v1; predicted